aspartate 1-decarboxylase
KEGG ortholog K01579
Symbol: panD
EC: 4.1.1.11

## Reactions catalysed
* L-Aspartate <=> beta-Alanine + CO2 (R00489)

## Pathways
* beta-Alanine metabolism (map00410)
* Pantothenate and CoA biosynthesis (map00770)
* Metabolic pathways (map01100)
* Biosynthesis of secondary metabolites (map01110)
* Biosynthesis of cofactors (map01240)

## Modules
* Pantothenate biosynthesis, valine/L-aspartate => pantothenate (M00119)

## Functional classification
* Enzymes > 4. Lyases > 4.1  Carbon-carbon lyases > 4.1.1  Carboxy-lyases > 4.1.1.11  aspartate 1-decarboxylase

## Genes in model organisms
* Escherichia coli K-12 MG1655: panD
* Bacillus subtilis subsp. subtilis 168: panD
* Mycobacterium tuberculosis H37Rv: panD
* Pseudomonas aeruginosa PAO1: panD
* Synechocystis sp. PCC 6803: panD

## Cross-references
* COG: COG0853
* GO: 0004068

## References
* Chopra S et al. Expression, purification, and biochemical characterization of Mycobacterium tuberculosis aspartate decarboxylase, PanD. Protein Expr Purif 25:533-40 (2002) doi:10.1016/s1046-5928(02)00039-6
